SHC1 (SHC (Src homology 2 domain containing) transforming protein 1)
Signalling relations curated in SPIKE. Organism: Homo sapiens.

Member of: Grb2-Sos (complex); SHC1/3 (family); SHC:activated insulin receptor (complex); GRB2-SOS1/2 (complex)
Upstream: RET activates (+) SHC1 by phosphorylation [Bocciardi 1997, PMID 9393871]
Upstream: NTRK1 activates (+) SHC1 by phosphorylation [Stephens 1994, PMID 8155326]
Upstream: ZAP70 activates (+) SHC1 by phosphorylation [Pacini 1998, PMID 9685404]
Upstream: TGFBR1 activates (+) SHC1 by phosphorylation [Lee 2007, PMID 17673906]
Upstream: EGFR activates (+) SHC1 by phosphorylation [Pelicci 1992, PMID 1623525]
Upstream: SYK activates (+) SHC1 by phosphorylation [Harmer 1997, PMID 9199344]
Upstream: MAPK3 activates (+) SHC1 by phosphorylation [Hu 2005, PMID 15930121]
Upstream: HRAS activates (+) SHC1 [Naor 2007, PMID 17138645]
Upstream: ABL1 activates (+) SHC1 by phosphorylation [Pelicci 1992, PMID 1623525] [Colicelli 2010, PMID 20841568]
Downstream: SHC1 inhibits (-) FOXO3 by phosphorylation [Hu 2005, PMID 15930121]
Interacts with: INSR (Y2H) [PMID 17145710]; GAB2 [PMID 8995358, 10704825]; SH2B2 [PMID 9233773]; EGFR (IP) [PMID 8662998, 9544989, 16713569]; PLSCR1 [PMID 12871937]; IL6ST [PMID 7963520]; ZAP70 (IP) [PMID 9685404, 15688026, 16189514]; RAPGEF1 [PMID 9110989]; INPP5D [PMID 10704825]; RET (IP) [PMID 9047383, 15677445, 16189514]; KRT18 (Y2H) [PMID 12577067, 17145710]; ESR1 (IP) [PMID 16713569]; PTPN11 (IP) [PMID 16189514]; JAK2 [PMID 9126968]; CALD1 (IP) [PMID 16189514]; CDH5 [PMID 11950700]; APP (IP) [PMID 12485888, 16189514]; CSF2RB [PMID 10704825]; FCGR3A (IP) [PMID 16189514]; EPS8 (IP) [PMID 7791787, 16189514]; AP2A1 (IP) [PMID 11302736, 16189514]; FCGR1A [PMID 9716598]; FGFR1 (IP) [PMID 16713569]; PIK3R1 (IP) [PMID 8621719, 16713569]; CRKL [PMID 9344843]
Interacts with: ATP6V0A4 [PMID 11877420]; GAB1 [PMID 9804835]; FCGR2A (IP) [PMID 16189514]; DOK1 [PMID 11071635]; KDR [PMID 11950700]; IL2RG (IP) [PMID 16189514]; PTK2B (IP) [PMID 16713569]; CBLB (IP) [PMID 9614102, 16189514]; CALCOCO2 (Y2H) [PMID 16189514, 17145710]; IL2RB (IP) [PMID 10602027, 16189514]; GRB2 (IP) [PMID 7505797, 7963520, 8940013, 16713569]; SRC (IP) [PMID 7516469, 16189514]; SOS1 [PMID 8021500]; SOS2 [PMID 10675333]; SP1 (IP) [PMID 16713569]; ALK (IP) [PMID 16713569]; CD247 (IP) [PMID 8761298, 16189514]; CBL (IP) [PMID 8621719, 8950973, 16713569]; ERBB3 (IP) [PMID 9590694, 16189514, 16273093]; LYN [PMID 7516469]; PDGFRB (IP) [PMID 16713569]; FYN (IP) [PMID 7516469, 16713569]; ITGB4 [PMID 9171350]; EPOR (IP) [PMID 16713569]; LCP2 (IP) [PMID 9716598, 16189514]
Interacts with: CEACAM1 (IP) [PMID 15467833, 16189514]; AP2A2 (IP) [PMID 16713569]; GRAP2 (IP) [PMID 16189514]; PTK2 (IP) [PMID 16713569]; DDR2 (Y2H) [PMID 11884411]; SHCBP1 (IP) [PMID 16189514]; MAP3K1 [PMID 9733714]; ERBB2 (IP) [PMID 9590694, 16273093, 16713569]; NTRK3 (IP) [PMID 16189514]; PLCG1 [PMID 10652211]; GRAP [PMID 8995379]; IGF1R (Y2H) [PMID 17145710]; IL4R [PMID 10652211]; AXL (IP) [PMID 16189514]; TGFBR1 [PMID 17673906]; TGFBR2 [PMID 17673906]; IQGAP1 [PMID 20075861]; BCL3 (IP) [PMID 16713569]; CD22 [PMID 10748054]; INPPL1 [PMID 11349134]; ERBB4 [PMID 16273093]; NTRK1 (IP) [PMID 8155326, 8226808]; MAPKAPK2 (Y2H) [PMID 15094067]